Compound: 16alpha-Fluoro-17beta-hydroxyandrost-4-en-3-one propionate
KEGG compound C15447
Also called: 16alpha-Fluorotestosterone propionate

[Properties]
* Formula: C22H31FO3
* Exact mass: 362.2257
* Mol weight: 362.4781

[Cross-references]
* PubChem: 17396444
* ChEBI: 79945
* NIKKAJI: J2.794.482E
